Class: enzyme

Ligands:
- Approved drug: bosutinib (inhibitor, inhibition; pIC50 8.7; human; PMID 19039322)
- eCF506 (inhibitor, inhibition, family selective; pIC50 8.6; human; PMID 27115835)

Target: fyn related Src family tyrosine kinase
Family: Src family
Genes: human FRK; mouse Frk; rat Frk